Chitin(n-1) (cpd15304) in ModelSEED biochemistry

formula C16H28N2O11, charge 0, mass 424.0

Formed in:
- H2O + Chitin <=> Acetate + H+ + Chitosan + Chitin(n-1) (rxn13241)
Consumed in:
- UDP-N-acetyl-D-galactosamine + Chitin(n-1) <=> UDP + Chitin (rxn13242)